# TPMT
Organism: Homo sapiens
Identifier: P51580
Protein name: Thiopurine S-methyltransferase

Regulation collected from pathway and interaction resources:
- SP1 (Transcription factor Sp1) induces transcription of TPMT [DoRothEA-A, ExTRI, HTRI, HTRIdb, NTNU.Curated, TRRUST, DoRothEA confidence A; PMID 20350137, 9780226]
- AR (Androgen receptor) regulates transcription of TPMT [HTRIdb; PMID 20610535]
- FOXP3 (Forkhead box protein P3) regulates transcription of TPMT [HTRIdb; PMID 20554955]
- SP3 (Transcription factor Sp3) induces transcription of TPMT [DoRothEA-A, HTRI, HTRIdb, TRRUST, DoRothEA confidence A; PMID 20350137]
- Small molecules without a cited paper, each acts on TPMT: 2723601, 30323, 31703, 5865, 5978, 6253, 667490 [CancerDrugsDB]

Intercellular roles and location: intracellular